(R)-pantothenate biosynthesis in Roseiflexus sp. (strain RS-1)

Class: Cofactor biosynthesis

Sub-pathway: (R)-pantoate from 3-methyl-2-oxobutanoate
Step 1 of 2: 3-methyl-2-oxobutanoate hydroxymethyltransferase, gene panB (RoseRS_0745), UniProt A5URA8, EC 2.1.2.11
  (6R)-5,10-methylene-5,6,7,8-tetrahydrofolate + 3-methyl-2-oxobutanoate + H2O = 2-dehydropantoate + (6S)-5,6,7,8-tetrahydrofolate [RHEA:11824]
  Cofactors: Mg(2+)
  Location: Cytoplasm
  Evidence for the pathway: by sequence model

Sub-pathway: (R)-pantothenate from (R)-pantoate and beta-alanine
Step 1 of 1: Pantothenate synthetase, gene panC (RoseRS_0744), UniProt A5URA7, EC 6.3.2.1
  (R)-pantoate + beta-alanine + ATP = (R)-pantothenate + AMP + diphosphate + H(+) [RHEA:10912]
  Location: Cytoplasm
  Evidence for the pathway: by sequence model
